Ortholog: plant cysteine oxidase
KEGG ortholog K23953
Symbol: PCO
EC: 1.13.11.-

## Functional classification
  KEGG Orthology (KO) > Not Included in Pathway or Brite > Unclassified: metabolism > Enzymes with EC numbers

## Genes in model organisms
  Arabidopsis thaliana (thale cress): AT1G18490, AT2G42670, AT3G58670, AT5G15120, AT5G39890
  Oryza sativa japonica (Japanese rice): 107276257, 107281358, 4325656, 4335026, 4339793, 4344600, 4344603, 4347335, 4352829, 9266373, 9268985, 9270299

## References
  Weits DA et al. Plant cysteine oxidases control the oxygen-dependent branch of the N-end-rule pathway. Nat Commun 5:3425 (2014) doi:10.1038/ncomms4425
